Acetolactate synthase isozyme 1 small subunit (ilvN, b3670, UniProt P0ADF8); also called Acetohydroxy-acid synthase I small subunit, AHAS-I, ALS-I

Organism: Escherichia coli K-12 MG1655
EC: 2.2.1.6
General function: Involved in amino acid binding
Specific function: 2 pyruvate = 2-acetolactate + CO(2)

Reactions
2-Acetolactate + Carbon dioxide <=> 2 Pyruvic acid (R00006; PMID 22102590)
2 Pyruvic acid => 2-Acetolactate + Carbon dioxide (R00006; PMID 22102590)

Metabolites
(S)-2-Acetolactate; 2-Aceto-2-hydroxy-butyrate; 2-Acetolactate; 2-Ketobutyric acid; Carbon dioxide; Hydrogen ion; Pyruvic acid; Thiamine pyrophosphate

Gene Ontology
Function: acetolactate synthase activity; amino acid binding; binding; carboxylic acid binding; catalytic activity; transferase activity; transferase activity, transferring aldehyde or ketonic groups
Process: branched chain family amino acid biosynthetic process; cellular amino acid and derivative metabolic process; cellular amino acid biosynthetic process; cellular amino acid metabolic process; cellular metabolic process; metabolic process

References
PMID 9278503, PMID 7686882, PMID 2989781, PMID 3301805, PMID 16738553, PMID 2989782